Organism: Saccharomyces cerevisiae S288C
EC: 1.1.1.4
General function: Involved in zinc ion binding
Specific function: Catalyzes the irreversible reduction of 2,3-butanediol to (S)-acetoin in the presence of NADH

Pathways:
Butanoate metabolism (ec00650)

Metabolites:
NAD; NADH; Acetoin; Diacetyl; (R)-Acetoin; NAD(+); (R,R)-butane-2,3-diol; hydron

Gene Ontology:
Function: binding; ion binding; cation binding; metal ion binding; transition metal ion binding; oxidoreductase activity; zinc ion binding; catalytic activity
Process: oxidation reduction; metabolic process

References:
PMID 7731988, PMID 10938079, PMID 14562106

Protein: Diacetyl reductase [(R)-acetoin forming] (BDH1, YAL060W, UniProt P39714)